ADP-ribosyl cyclase/cyclic ADP-ribose hydrolase 1 (ADP-ribosyl cyclase 1, CD38, UniProt P28907)

Organism: Homo sapiens
EC: 3.2.2.6; 2.4.99.20

Function:
Synthesizes cyclic ADP-ribose, a second messenger for glucose-induced insulin secretion. Also has cADPr hydrolase activity. Also moonlights as a receptor in cells of the immune system.

Reactions catalysed:
NAD => Cyclic ADP ribose

Regulation:
NAD activates (+) ADP-ribosyl cyclase/cyclic ADP-ribose hydrolase 1